References for The PolyPhenol Uptake (PPU) Family (TC 9.C.19)
============================================================

Guo, F., L. Peng, H. Xiong, R. Tsao, H. Zhang, L. Jiang, and Y. Sun. (2023). Bioaccessibility and transport of lentil hull polyphenols in vitro, and their bioavailability and metabolism in rats. Food Res Int 167: 112634.